Clec14a-mouse-angiogenesis
GO-CAM causal activity model. Organism: Mus musculus.

Steps, upstream to downstream:
1. protein binding, enabled by Mmrn2 [physical interaction: PMID 25745997]
   input: Clec14a [PMID 25745997]
   occurs in: extracellular matrix [PMID 25745997]
   part of: cell migration involved in sprouting angiogenesis (results in movement of endothelial tip cell) [PMID 25745997]
2. vascular endothelial growth factor signaling pathway
   positively regulates (+) step 4 (Clec14a extracellular matrix protein binding) [direct assay: PMID 25745997]
3. fibroblast growth factor receptor apoptotic signaling pathway
   positively regulates (+) step 4 (Clec14a extracellular matrix protein binding) [direct assay: PMID 25745997]
4. extracellular matrix protein binding, enabled by Clec14a [sequence orthology: PMID 25745997]
   occurs in: external side of plasma membrane (part of endothelial tip cell) [PMID 25745997]
   part of: cell migration involved in sprouting angiogenesis (results in movement of endothelial tip cell) [PMID 25745997]

Gene products: Clec14a, Mmrn2